One subsystem of iECDH10B_1368, a genome-scale metabolic model of Escherichia coli str. K-12 substr. DH10B: 227 reactions and 179 genes (part 1 of 2).

reaction | equation | compartment | EC | gene rule | PMID
Acyl-carrier protein synthase | Apoprotein + CoA → Acyl carrier protein + H+ + Adenosine 3',5'-bisphosphate | cytosol | 2.7.8.7 | acpT [ECDH10B_3649] or acpS | -
4-amino-4-deoxychorismate synthase | Chorismate + L-Glutamine → 4-amino-4-deoxychorismate + L-Glutamate | cytosol | 2.6.1.85 | pabA [ECDH10B_3536] and pabB | -
4-aminobenzoate synthase | 4-amino-4-deoxychorismate → 4-Aminobenzoate + H+ + Pyruvate | cytosol | 4.1.3.38 | pabC [ECDH10B_1168] | -
Dihydropteroate synthase | 4-Aminobenzoate + 6-hydroxymethyl-dihydropterin pyrophosphate → Dihydropteroate + Diphosphate | cytosol | 2.5.1.15 | folP [ECDH10B_3351] | -
Dihydrofolate synthase | ATP + Dihydropteroate + L-Glutamate → ADP + 7,8-Dihydrofolate + H+ + Phosphate | cytosol | 6.3.2.12, 6.3.2.17 | folC [ECDH10B_2477] | -
Dihydrofolate reductase | 7,8-Dihydrofolate + H+ + NADPH ⇌ NADP+ + 5,6,7,8-Tetrahydrofolate | cytosol | 1.5.1.3 | folM [ECDH10B_1739] or folA [ECDH10B_0049] | -
1-deoxy-D-xylulose 5-phosphate synthase | Glyceraldehyde 3-phosphate + H+ + Pyruvate → CO2 + 1-deoxy-D-xylulose 5-phosphate | cytosol | 2.2.1.7 | dxs [ECDH10B_0376] | -
1-deoxy-D-xylulose reductoisomerase | 1-deoxy-D-xylulose 5-phosphate + H+ + NADPH → 2-C-methyl-D-erythritol 4-phosphate + NADP+ | cytosol | 1.1.1.267 | dxr [ECDH10B_0153] | -
2-C-methyl-D-erythritol 4-phosphate cytidylyltransferase | 2-C-methyl-D-erythritol 4-phosphate + CTP + H+ → 4-(cytidine 5'-diphospho)-2-C-methyl-D-erythritol + Diphosphate | cytosol | 2.7.7.60 | ispD [ECDH10B_2915] | -
4-(cytidine 5'-diphospho)-2-C-methyl-D-erythritol kinase | 4-(cytidine 5'-diphospho)-2-C-methyl-D-erythritol + ATP → 2-phospho-4-(cytidine 5'-diphospho)-2-C-methyl-D-erythritol + ADP + H+ | cytosol | 2.7.1.148 | ispE [ECDH10B_1261] | -
2-C-methyl-D-erythritol 2,4-cyclodiphosphate synthase | 2-phospho-4-(cytidine 5'-diphospho)-2-C-methyl-D-erythritol → 2-C-methyl-D-erythritol 2,4-cyclodiphosphate + CMP | cytosol | 4.6.1.12 | ispF [ECDH10B_2914] | -
2C-methyl-D-erythritol 2,4 cyclodiphosphate dehydratase | 2-C-methyl-D-erythritol 2,4-cyclodiphosphate + 2 Flavodoxin reduced + H+ → 2 Flavodoxin semi oxidized + 1-hydroxy-2-methyl-2-(E)-butenyl 4-diphosphate + H2O | cytosol | - | (fldB [ECDH10B_3069] and ispG [ECDH10B_2681]) or (fldA [ECDH10B_0749] and ispG [ECDH10B_2681]) | -
1-hydroxy-2-methyl-2-(E)-butenyl 4-diphosphate reductase (dmpp) | 1-hydroxy-2-methyl-2-(E)-butenyl 4-diphosphate + H+ + NADH → Dimethylallyl diphosphate + H2O + NAD+ | cytosol | 1.17.1.2 | ispH [ECDH10B_0030] | -
Dimethylallyltranstransferase | Dimethylallyl diphosphate + Isopentenyl diphosphate → Geranyl diphosphate + Diphosphate | cytosol | 2.5.1.1 | ispA [ECDH10B_0377] | -
Geranyltranstransferase | Geranyl diphosphate + Isopentenyl diphosphate → Farnesyl diphosphate + Diphosphate | cytosol | 2.5.1.10 | ispA [ECDH10B_0377] | -
Heme O synthase | Farnesyl diphosphate + H2O + Protoheme → Heme O + Diphosphate | cytosol | 2.5.1.- | cyoE [ECDH10B_0384] | -
Octaprenyl pyrophosphate synthase | Farnesyl diphosphate + 5 Isopentenyl diphosphate → All-trans-Octaprenyl diphosphate + 5 Diphosphate | cytosol | 2.5.1.90 | ispB [ECDH10B_3361] | -
1,4-dihydroxy-2-naphthoate octaprenyltransferase | 1,4-Dihydroxy-2-naphthoate + H+ + All-trans-Octaprenyl diphosphate → 2-Demethylmenaquinol 8 + CO2 + Diphosphate | cytosol | 2.5.1.74 | menA [ECDH10B_4119] | -
S-adenosylmethione:2-demthylmenaquinole methyltransferase (menaquinone 8) | 2-Demethylmenaquinol 8 + S-Adenosyl-L-methionine → S-Adenosyl-L-homocysteine + H+ + Menaquinol 8 | cytosol | 2.1.1.163 | ubiE [ECDH10B_4024] | -
Hydroxybenzoate octaprenyltransferase | 4-Hydroxybenzoate + All-trans-Octaprenyl diphosphate → 3-Octaprenyl-4-hydroxybenzoate + Diphosphate | cytosol | 2.5.1.39 | ubiA [ECDH10B_4229] | -
Octaprenyl-hydroxybenzoate decarboxylase | 3-Octaprenyl-4-hydroxybenzoate + H+ → 2-Octaprenylphenol + CO2 | cytosol | 4.1.1.98 | ubiD [ECDH10B_4032] and ubiX [ECDH10B_2473] | -
2-Octaprenylphenol hydroxylase | 2-Octaprenylphenol + 0.5 O2 → 2-Octaprenyl-6-hydroxyphenol | cytosol | - | ubiB [ECDH10B_4026] | -
2-octaprenyl-6-hydroxyphenol methylase | 2-Octaprenyl-6-hydroxyphenol + S-Adenosyl-L-methionine → 2-Octaprenyl-6-methoxyphenol + S-Adenosyl-L-homocysteine + H+ | cytosol | 2.1.1.222 | ubiG [ECDH10B_2391] | -
2-octaprenyl-6-methoxyphenol hydroxylase | 2-Octaprenyl-6-methoxyphenol + 0.5 O2 → 2-Octaprenyl-6-methoxy-1,4-benzoquinol | cytosol | - | ubiH [ECDH10B_3081] | -
2-Octaprenyl-6-methoxy-benzoquinol methylase | 2-Octaprenyl-6-methoxy-1,4-benzoquinol + S-Adenosyl-L-methionine → 2-Octaprenyl-3-methyl-6-methoxy- 1,4-benzoquinol + S-Adenosyl-L-homocysteine + H+ | cytosol | 2.1.1.201 | ubiE [ECDH10B_4024] | -
2-Octaprenyl-3-methyl-6-methoxy-1,4-benzoquinol hydroxylase | 2-Octaprenyl-3-methyl-6-methoxy- 1,4-benzoquinol + 0.5 O2 → 2-Octaprenyl-3-methyl-5-hydroxy-6-methoxy-1,4-benzoquinol | cytosol | - | ubiF [ECDH10B_0731] | -
3-Dimethylubiquinonol 3-methyltransferase | 2-Octaprenyl-3-methyl-5-hydroxy-6-methoxy-1,4-benzoquinol + S-Adenosyl-L-methionine → S-Adenosyl-L-homocysteine + H+ + Ubiquinol-8 | cytosol | 2.1.1.64 | ubiG [ECDH10B_2391] | -
2-Octaprenyl-3-methyl-6-methoxy-1,4-benzoquinol hydroxylase (anaerobic) | 2-Octaprenyl-3-methyl-6-methoxy- 1,4-benzoquinol + 2 ATP + 3 H2O + NAD+ → 2-Octaprenyl-3-methyl-5-hydroxy-6-methoxy-1,4-benzoquinol + 2 ADP + 3 H+ + NADH + 2 Phosphate | cytosol | - | - | -
2-octaprenyl-6-methoxyphenol hydroxylase (anaerobic) | 2-Octaprenyl-6-methoxyphenol + 2 ATP + 3 H2O + NAD+ → 2-Octaprenyl-6-methoxy-1,4-benzoquinol + 2 ADP + 3 H+ + NADH + 2 Phosphate | cytosol | - | - | -
2-Octaprenylphenol hydroxylase (anaerobic) | 2-Octaprenylphenol + 2 ATP + 3 H2O + NAD+ → 2-Octaprenyl-6-hydroxyphenol + 2 ADP + 3 H+ + NADH + 2 Phosphate | cytosol | - | - | -
Undecaprenyl diphosphate synthase | Farnesyl diphosphate + 8 Isopentenyl diphosphate → 8 Diphosphate + Undecaprenyl diphosphate | cytosol | 2.5.1.31 | ispU [ECDH10B_0154] | -
Isopentenyl-diphosphate D-isomerase | Isopentenyl diphosphate ⇌ Dimethylallyl diphosphate | cytosol | 5.3.3.2 | idi [ECDH10B_3063] | -
1-hydroxy-2-methyl-2-(E)-butenyl 4-diphosphate reductase (ipdp) | 1-hydroxy-2-methyl-2-(E)-butenyl 4-diphosphate + H+ + NADH → H2O + Isopentenyl diphosphate + NAD+ | cytosol | 1.17.1.2 | ispH [ECDH10B_0030] | -
2C-methyl-D-erythritol 2,4 cyclodiphosphate dehydratase | 2-C-methyl-D-erythritol 2,4-cyclodiphosphate + NADH → 1-hydroxy-2-methyl-2-(E)-butenyl 4-diphosphate + H2O + NAD+ | cytosol | - | ispG [ECDH10B_2681] | -
Pyridoxine 5'-phosphate synthase | 1-deoxy-D-xylulose 5-phosphate + NAD+ + O-Phospho-4-hydroxy-L-threonine → CO2 + 2 H2O + H+ + NADH + Pyridoxine 5'-phosphate + Phosphate | cytosol | - | pdxA [ECDH10B_0053] and pdxJ [ECDH10B_2732] | -
Pyridoxine 5'-phosphate oxidase (anaerboic | NAD+ + Pyridoxine 5'-phosphate → H+ + NADH + Pyridoxal 5'-phosphate | cytosol | - | - | -
D-alanine transaminase | D-Alanine + Pyridoxal 5'-phosphate → Pyridoxamine 5'-phosphate + Pyruvate | cytosol | - | glyA [ECDH10B_2718] or ltaE [ECDH10B_0940] | -
Hypothetical enyme | H2O + Pyridoxamine 5'-phosphate → Phosphate + Pyridoxamine | cytosol | 3.1.3.74 | - | -
Pyridoxamine kinase | ATP + Pyridoxamine → ADP + H+ + Pyridoxamine 5'-phosphate | cytosol | 2.7.1.35 | pdxK [ECDH10B_2583] | -
Pyridoxamine 5'-phosphate oxidase | H2O + O2 + Pyridoxamine 5'-phosphate → Hydrogen peroxide + Ammonium + Pyridoxal 5'-phosphate | cytosol | 1.4.3.5 | pdxH [ECDH10B_1772] | -
Alanine transaminase | L-Alanine + Pyridoxal 5'-phosphate → Pyridoxamine 5'-phosphate + Pyruvate | cytosol | - | ltaE [ECDH10B_0940] or glyA [ECDH10B_2718] | -
Pyridoxal 5-phosphate phosphatase | H2O + Pyridoxal 5'-phosphate → Phosphate + Pyridoxal | cytosol | 3.1.3.74 | cof [ECDH10B_0402] or yigL [ECDH10B_4017] or ybhA [ECDH10B_0834] | -
Pyridoxal kinase | ATP + Pyridoxal → ADP + H+ + Pyridoxal 5'-phosphate | cytosol | 2.7.1.35 | pdxY [ECDH10B_1770] or pdxK [ECDH10B_2583] | -
Pyridoxine 5'-phosphate oxidase | O2 + Pyridoxine 5'-phosphate → Hydrogen peroxide + Pyridoxal 5'-phosphate | cytosol | 1.4.3.5 | pdxH [ECDH10B_1772] | -
Pyridoxine 5-phosphate phosphatase | H2O + Pyridoxine 5'-phosphate → Phosphate + Pyridoxine | cytosol | 3.1.3.74 | ybhA [ECDH10B_0834] | -
Pyridoxine kinase | ATP + Pyridoxine → ADP + H+ + Pyridoxine 5'-phosphate | cytosol | 2.7.1.35 | pdxK [ECDH10B_2583] | -
Thiazole phosphate synthesis | ATP + Dehydroglycine + 1-deoxy-D-xylulose 5-phosphate + H+ + IscS with bound sulfur + NADPH → 4-Methyl-5-(2-phosphoethyl)-thiazole + AMP + CO2 + 2 H2O + IscS sulfur acceptor protein + NADP+ + Diphosphate | cytosol | - | iscS [ECDH10B_2697] and thiF [ECDH10B_4181] and thiH [ECDH10B_4178] and thiI [ECDH10B_0379] and thiS [ECDH10B_4180] | -
Thiamine-phosphate diphosphorylase | 2-Methyl-4-amino-5-hydroxymethylpyrimidine diphosphate + 4-Methyl-5-(2-phosphoethyl)-thiazole + H+ → Diphosphate + Thiamin monophosphate | cytosol | 2.5.1.3 | thiE [ECDH10B_4182] | -
Thiamine-phosphate kinase | ATP + Thiamin monophosphate → ADP + Thiamine diphosphate | cytosol | 2.7.4.16 | thiL [ECDH10B_0373] | -
Thiamin pyrophosphatase | H2O + Thiamine diphosphate → H+ + Phosphate + Thiamin monophosphate | cytosol | 3.6.1.-, 3.6.1.15 | nudJ [ECDH10B_1206] | -
ThDP adenylyl transferase | ADP + H+ + Thiamine diphosphate → Adenosine thiamine triphosphate + Phosphate | cytosol | 2.7.7 | - | -
ISC Cysteine desulfuration | L-Cysteine + IscS sulfur acceptor protein → L-Alanine + IscS with bound sulfur | cytosol | - | iscS [ECDH10B_2697] | -
8-amino-7-oxononanoate synthase | L-Alanine + Pimeloyl-[acyl-carrier protein] → 8-Amino-7-oxononanoate + Acyl carrier protein + CO2 | cytosol | 2.3.1.47 | bioF [ECDH10B_0844] | -
Adenosylmethionine-8-amino-7-oxononanoate transaminase | 8-Amino-7-oxononanoate + S-Adenosyl-L-methionine ⇌ S-Adenosyl-4-methylthio-2-oxobutanoate + 7,8-Diaminononanoate | cytosol | 2.6.1.62 | bioA [ECDH10B_0842] | -
Dethiobiotin synthase | ATP + CO2 + 7,8-Diaminononanoate → ADP + Dethiobiotin + 3 H+ + Phosphate | cytosol | 6.3.3.3 | bioD [ECDH10B_0846] | -
Biotin synthase | [2Fe-2S] iron-sulfur cluster + S-Adenosyl-L-methionine + Dethiobiotin → [2Fe-1S] desulfurated iron-sulfur cluster + Biotin + 5'-Deoxyadenosine + H+ + L-Methionine | cytosol | - | bioB [ECDH10B_0843] | -
ISC [2Fe-2S] regeneration | [2Fe-1S] desulfurated iron-sulfur cluster + IscS with bound sulfur + IscU scaffold protein → 4 H+ + IscS sulfur acceptor protein + IscU with bound [2Fe-2S] cluster | cytosol | - | iscS [ECDH10B_2697] and iscU [ECDH10B_2696] | -
ISC [2Fe-2S] Synthesis II | FADH2 + 2 Fe2+ + 2 IscS with bound sulfur + IscU with bound [2Fe-2S] cluster → FAD + 6 H+ + 2 IscS sulfur acceptor protein + IscU with two bound [2Fe-2S] clusters | cytosol | - | cyaY [ECDH10B_3998] and iscS [ECDH10B_2697] and iscU [ECDH10B_2696] | -
ISC [4Fe-4S] Reduction | FADH2 + 2 H+ + IscU with two bound [2Fe-2S] clusters → FAD + IscU with bound [4Fe-4S] cluster | cytosol | - | iscU [ECDH10B_2696] | -
ISC [4Fe-4S] Transfer | 4 H+ + IscU with bound [4Fe-4S] cluster → [4Fe-4S] iron-sulfur cluster + IscU scaffold protein | cytosol | - | iscA [ECDH10B_2695] and iscU [ECDH10B_2696] | -
Iron-sulfur cluster damage (peroxide, spontaneous) | 2 [4Fe-4S] iron-sulfur cluster + Hydrogen peroxide + 2 H+ → 2 [3Fe-4S] damaged iron-sulfur cluster + 2 Iron (Fe3+) + 2 H2O | cytosol | - | none (spontaneous) | -
Iron-sulfur cluster repair | [3Fe-4S] damaged iron-sulfur cluster + Fe2+ → [4Fe-4S] iron-sulfur cluster | cytosol | - | ytfE [ECDH10B_4404] | -
Iron-sulfur cluster damage (nitrous oxide, spontaneous) | 2 [4Fe-4S] iron-sulfur cluster + 2 H+ + 2 Nitric oxide → 2 [3Fe-4S] damaged iron-sulfur cluster + 2 Iron (Fe3+) + H2O + Nitrous oxide | cytosol | - | none (spontaneous) | -
Fe(III) reduction | FADH2 + 2 Iron (Fe3+) → FAD + 2 Fe2+ + 2 H+ | cytosol | - | fre [ECDH10B_4033] | -
Ferrochelatase | Fe2+ + Protoporphyrin → 2 H+ + Protoheme | cytosol | 4.99.1.1 | hemH [ECDH10B_0431] | -
ISC [2Fe-2S] Synthesis | FADH2 + 2 Fe2+ + 2 IscS with bound sulfur + IscU scaffold protein → FAD + 6 H+ + 2 IscS sulfur acceptor protein + IscU with bound [2Fe-2S] cluster | cytosol | - | cyaY [ECDH10B_3998] and iscS [ECDH10B_2697] and iscU [ECDH10B_2696] | -
ISC [2Fe-2S] Transfer | 4 H+ + IscU with bound [2Fe-2S] cluster → [2Fe-2S] iron-sulfur cluster + IscU scaffold protein | cytosol | - | iscA [ECDH10B_2695] and iscU [ECDH10B_2696] | -
SUF [2Fe-2S] Synthesis | ATP + FADH2 + 2 Fe2+ + H2O + SufBCD scaffold complex + 2 SufSE with bound sulfur → ADP + FAD + 7 H+ + Phosphate + SufBCD with bound [2Fe-2S] cluster + 2 SufSE sulfur acceptor complex | cytosol | - | cyaY [ECDH10B_3998] and sufB [ECDH10B_1817] and sufC [ECDH10B_1816] and sufD [ECDH10B_1815] and sufE [ECDH10B_1813] and sufS [ECDH10B_1814] | -
SUF [2Fe-2S] Synthesis II | ATP + FADH2 + 2 Fe2+ + H2O + SufBCD with bound [2Fe-2S] cluster + 2 SufSE with bound sulfur → ADP + FAD + 7 H+ + Phosphate + SufBCD with two bound [2Fe-2S] clusters + 2 SufSE sulfur acceptor complex | cytosol | - | cyaY [ECDH10B_3998] and sufB [ECDH10B_1817] and sufC [ECDH10B_1816] and sufD [ECDH10B_1815] and sufE [ECDH10B_1813] and sufS [ECDH10B_1814] | -
SUF [4Fe-4S] Reduction | FADH2 + 2 H+ + SufBCD with two bound [2Fe-2S] clusters → FAD + SufBCD with bound [4Fe-4S] cluster | cytosol | - | sufB [ECDH10B_1817] and sufC [ECDH10B_1816] and sufD [ECDH10B_1815] | -
SUF [4Fe-4S] Transfer | 4 H+ + SufBCD with bound [4Fe-4S] cluster → [4Fe-4S] iron-sulfur cluster + SufBCD scaffold complex | cytosol | - | sufA [ECDH10B_1818] and sufB [ECDH10B_1817] and sufC [ECDH10B_1816] and sufD [ECDH10B_1815] | -
Lipoate synthase | [4Fe-4S] iron-sulfur cluster + 2 S-Adenosyl-L-methionine + H+ + NAD+ + Octanoate (protein bound) → [2Fe-2S] iron-sulfur cluster + 2 5'-Deoxyadenosine + 2 Fe2+ + Lipoate (protein bound) + 2 L-Methionine + NADH | cytosol | - | lipA [ECDH10B_0589] | -
5'-deoxyadenosine nuclosidase | 5'-Deoxyadenosine + H2O → 5'-deoxyribose + Adenine | cytosol | - | pfs [ECDH10B_0139] | -
Sirohydrochlorin ferrochelatase | Fe2+ + Sirohydrochlorin → 3 H+ + Siroheme | cytosol | 4.99.1.4 | cysG [ECDH10B_3544] | -
SUF [2Fe-2S] regeneration | [2Fe-1S] desulfurated iron-sulfur cluster + ATP + H2O + SufBCD scaffold complex + SufSE with bound sulfur → ADP + 5 H+ + Phosphate + SufBCD with bound [2Fe-2S] cluster + SufSE sulfur acceptor complex | cytosol | - | sufB [ECDH10B_1817] and sufC [ECDH10B_1816] and sufD [ECDH10B_1815] and sufE [ECDH10B_1813] and sufS [ECDH10B_1814] | -
SUF [2Fe-2S] Transfer | 4 H+ + SufBCD with bound [2Fe-2S] cluster → [2Fe-2S] iron-sulfur cluster + SufBCD scaffold complex | cytosol | - | sufA [ECDH10B_1818] and sufB [ECDH10B_1817] and sufC [ECDH10B_1816] and sufD [ECDH10B_1815] | -
SUF Cysteine desulfuration | L-Cysteine + SufSE sulfur acceptor complex → L-Alanine + SufSE with bound sulfur | cytosol | - | sufE [ECDH10B_1813] and sufS [ECDH10B_1814] | -
MoaD sulfuration (nadh, assumed) | IscS with bound sulfur + MoaD Protein with bound AMP + NADH → AMP + IscS sulfur acceptor protein + MoaD Protein with thiocarboxylate + NAD+ | cytosol | - | iscS [ECDH10B_2697] and moaD [ECDH10B_0852] | -
Molybdopterin synthase | Cyclic pyranopterin monophosphate + Copper + 2 MoaD Protein with thiocarboxylate → 5 H+ + 2 MoaD Protein with carboxylate + Molybdopterin | cytosol | - | moaD [ECDH10B_0852] and moaE [ECDH10B_0853] | -
Molybdopterin synthase sulfurylase | ATP + H+ + MoaD Protein with carboxylate → MoaD Protein with bound AMP + Diphosphate | cytosol | - | moeB [ECDH10B_0895] | -
Molybdopterin adenylyltransferase | ATP + H+ + Molybdopterin → Adenylated molybdopterin + Diphosphate | cytosol | 2.7.7.75 | mog [ECDH10B_0009] | -
Bis-molybdenum cofactor synthase | Molybdenum cofactor + Adenylated molybdopterin → AMP + Bis-molybdenum cofactor + Copper | cytosol | - | moeA [ECDH10B_0896] | -
Bis-molybdopterin guanine dinucleotide synthase (single GDP) | Bis-molybdenum cofactor + GTP + H+ → Bis-molybdopterin mono-guanine dinucleotide + Diphosphate | cytosol | - | mobA [ECDH10B_4046] or (mobA [ECDH10B_4046] and mobB [ECDH10B_4045]) | -
Bis-molybdopterin guanine dinucleotide synthase | Bis-molybdopterin mono-guanine dinucleotide + GTP + H+ → Bis-molybdopterin guanine dinucleotide + Diphosphate | cytosol | - | mobA [ECDH10B_4046] or (mobA [ECDH10B_4046] and mobB [ECDH10B_4045]) | -
Tungsten bispterin cofactor synthase | Adenylated molybdopterin + Tungsten binding cofactor → AMP + Tungsten bispterin cofactor + Copper | cytosol | - | moeA [ECDH10B_0896] | -
Tungsten bispterin guanine dinucleotide synthase (single GDP) | Tungsten bispterin cofactor + GTP + H+ → Tungsten bispterin cofactor mono-guanine dinucleotide + Diphosphate | cytosol | - | mobA [ECDH10B_4046] or (mobA [ECDH10B_4046] and mobB [ECDH10B_4045]) | -
Tungsten bispterin guanine dinucleotide synthase | Tungsten bispterin cofactor mono-guanine dinucleotide + GTP + H+ → Tungsten bispterin cofactor guanine dinucleotide + Diphosphate | cytosol | - | mobA [ECDH10B_4046] or (mobA [ECDH10B_4046] and mobB [ECDH10B_4045]) | -
Molybdenum cofactor synthase | 2 H+ + Molybdate + Adenylated molybdopterin → AMP + Copper + H2O + Molybdenum cofactor | cytosol | - | moeA [ECDH10B_0896] | -
Molybdopterin cytidine dinucleotide synthase | CTP + H+ + Molybdenum cofactor → Molybdopterin cytosine dinucleotide + Diphosphate | cytosol | - | ygfJ [ECDH10B_3052] | -
Molybdopterin guanine dinucleotide synthase | GTP + H+ + Molybdenum cofactor → Molybdopterin guanine dinucleotide + Diphosphate | cytosol | - | mobA [ECDH10B_4046] or (mobA [ECDH10B_4046] and mobB [ECDH10B_4045]) | -
Tungsten pterin cofactor synthase | 2 H+ + Adenylated molybdopterin + Tungstate → AMP + Copper + H2O + Tungsten binding cofactor | cytosol | - | moeA [ECDH10B_0896] | -
Thiazole phosphate synthesis | ATP + L-Cysteine + 1-deoxy-D-xylulose 5-phosphate + L-Tyrosine → 4-Hydroxy-benzyl alcohol + 4-Methyl-5-(2-phosphoethyl)-thiazole + L-Alanine + AMP + CO2 + H2O + H+ + Diphosphate | cytosol | - | iscS [ECDH10B_2697] and thiF [ECDH10B_4181] and (thiH [ECDH10B_4178] and thiG [ECDH10B_4179]) and thiI [ECDH10B_0379] and thiS [ECDH10B_4180] | -
Gamma-glutamylcysteine synthetase | ATP + L-Cysteine + L-Glutamate → ADP + Gamma-L-Glutamyl-L-cysteine + H+ + Phosphate | cytosol | 6.3.2.2 | gshA [ECDH10B_2856] | -
Glutathione synthetase | ATP + Gamma-L-Glutamyl-L-cysteine + Glycine → ADP + Reduced glutathione + H+ + Phosphate | cytosol | 6.3.2.3 | gshB [ECDH10B_3122] | -
Formaldehyde glutathione ligase (spontaneous) | Formaldehyde + Reduced glutathione ⇌ Hydroxymethylglutathione | cytosol | 4.4.1.22 | none (spontaneous) | -
Formaldehyde dehydrogenase | Hydroxymethylglutathione + NAD+ ⇌ S-Formylglutathione + H+ + NADH | cytosol | 1.1.1.284 | frmA [ECDH10B_0311] | -
S-Formylglutathione hydralase | S-Formylglutathione + H2O → Formate + Reduced glutathione + H+ | cytosol | 3.1.2.12 | yeiG [ECDH10B_2311] or frmB [ECDH10B_0310] | -
Glutathione oxidoreductase | Oxidized glutathione + H+ + NADPH ⇌ 2 Reduced glutathione + NADP+ | cytosol | 1.8.1.7 | gor [ECDH10B_3676] | -
Glutamyl-tRNA synthetase | ATP + L-Glutamate + TRNA (Glu) → AMP + L-Glutamyl-tRNA(Glu) + Diphosphate | cytosol | 6.1.1.17, 6.1.1.24 | gltX [ECDH10B_2564] | -
Glutamyl-tRNA reductase | L-Glutamyl-tRNA(Glu) + H+ + NADPH → L-Glutamate 1-semialdehyde + NADP+ + TRNA (Glu) | cytosol | 1.2.1.70 | hemA [ECDH10B_1263] | -
Glutamate-1-semialdehyde aminotransferase | L-Glutamate 1-semialdehyde ⇌ 5-Amino-4-oxopentanoate | cytosol | 5.4.3.8 | hemL [ECDH10B_0134] | -
Porphobilinogen synthase | 2 5-Amino-4-oxopentanoate → 2 H2O + H+ + Porphobilinogen | cytosol | 4.2.1.24 | hemB [ECDH10B_0325] | -
Hydroxymethylbilane synthase | H2O + 4 Porphobilinogen → Hydroxymethylbilane + 4 Ammonium | cytosol | 2.5.1.61, 4.3.1.8 | hemC [ECDH10B_3996] | -
Uroporphyrinogen-III synthase | Hydroxymethylbilane → H2O + Uroporphyrinogen III | cytosol | 4.2.1.75 | hemD [ECDH10B_3995] | -
Uroporphyrinogen methyltransferase | 2 S-Adenosyl-L-methionine + Uroporphyrinogen III → 2 S-Adenosyl-L-homocysteine + Dihydrosirohydrochlorin + H+ | cytosol | 2.1.1.107 | hemX or cysG [ECDH10B_3544] | -

Subsystem: Cofactor and Prosthetic Group Biosynthesis